(D-glutamyl)adenylate (cpd46347) in ModelSEED biochemistry

formula C15H20N6O10P, charge -1, mass 475.331; SMILES Nc1ncnc2c1ncn2[C@@H]1O[C@H](COP(=O)([O-])OC(=O)[C@H]([NH3+])CCC(=O)[O-])[C@@H](O)[C@H]1O; InChIKey KQRQKNUGLKGTSJ-CHGCBGDYSA-M

Synonyms: D-glutamyl-AMP; D-glutamyl-adenylate

MetaCyc CPD-25889

Formed in:
- ATP + H+ + D-Glutamate <=> PPi + (D-glutamyl)adenylate (rxn57035)
Consumed in:
- (D-glutamyl)adenylate + a holo-[D-glutamyl-carrier protein] <=> AMP + H+ + a D-glutamyl-[D-glutamyl-carrier protein] (rxn57742)